rasagiline
organism not stated, Comparative Toxicogenomics Database, MeSH C031967

Rasagiline results in decreased activity of protein:
- MAOB (PMID 19728752)

Interactions in context:
- rasagiline binds to and results in decreased activity of MAOB protein (PMID 9564629)
